Relations of Homo sapiens PADI6 in HumanCyc, through Pathway Commons
Pathway Commons derived these pairs by rule from the database's reactions. Any PMIDs belong to those reactions, and may not test the pair.

PADI6 catalyses a step that follows the step catalysed by ADPRH [PMID 12654293, 15087120]; KDM3A [PMID 12654293, 15087120, 16603237, 27337104]; KDM5C [PMID 12654293, 15087120, 27337104]; KDM6B [PMID 12654293, 15087120, 27337104]; PARK7 [PMID 12654293, 15087120, 25416785].
PADI6 catalyses a step that precedes the step catalysed by CPS1 [PMID 6249820, 7248316, 12654293, 15087120]; GLUL [PMID 8551033, 9359847, 12654293, 15087120]; GMPR [PMID 12654293, 15087120]; GMPR2 [PMID 12654293, 15087120]; GNPDA1 [PMID 12654293, 15087120]; GNPDA2 [PMID 12654293, 15087120].